Text mining of the figure suggests these Homo sapiens genes: CDH1, IGF1, INSR, MTOR, STAT3

Caption: Association of type 2 diabetes mellitus with cancer, for example, pancreatic cancer. The role of insulin and insulin-like growth factor 1 intracellular signaling pathway and insulin resistance on development of cancer. AGEs—advanced glycation end products, AKT—protein kinase B, EMT—epithelial–mesenchymal transition, IGF-1—insulin-like growth factor-1, IGF-1R—insulin-like growth factor-1 receptor, INSR—insulin receptor, mTOR—mammalian target of rapamycin, NF-κB—nuclear factor kappa B, PI3K—phosphatidylinositol 3 kinase, STAT3—signal transducer and activator of transcription 3, T2DM—type 2 diabetes mellitus, TGF-β1—transforming growth factor-β1, and TME—tumor microenvironment [14,50,87,111,223,224]
Paper: Associations between Diabetes Mellitus and Selected Cancers. Monika Pliszka, et al. Int J Mol Sci. 2024 Jul;25(13). PMC11242587, F1
Pathway figure: Association of type 2 diabetes mellitus with cancer, for example, pancreatic cancer
